One subsystem of iDPM21RW: Model of Dolosigranulum pigrum 83VPs KB5 (BioModels MODEL2012220003), a genome-scale metabolic model of Dolosigranulum pigrum: 2 reactions and 3 genes.

1. L-asparaginase, EC 3.5.5.4, 3.5.1.38, 3.5.1.1
   L-Asparagine + H2O → L-Aspartate + Ammonium  (cytosol)
   Genes: WP_112779495.1 or WP_143333900.1

2. Glycine hydroxymethyltransferase, reversible, EC 2.1.2.1
   L-Serine + 5,6,7,8-Tetrahydrofolate ⇌ Glycine + H2O + 5,10-Methylenetetrahydrofolate  (cytosol)
   Genes: WP_143333505.1

Subsystem: Cyanoamino acid metabolism - Dolosigranulum pigrum